Curated chemical-gene interactions, Comparative Toxicogenomics Database
Organism: Mus musculus

Effects on cell and tissue processes:
- the compound inhibits the reaction [cyanoginosin LR results in increased negative regulation of phosphoprotein phosphatase activity], in Liver (PMID 8396333)
- the compound inhibits the reaction [microcystin YM results in increased negative regulation of phosphoprotein phosphatase activity], in Liver (PMID 8396333)

Compound: Rifamycins (MeSH D012294)
